MNXR152808: Octanoyl-CoA:oxygen 2-oxidoreductase

Reaction: octanoyl-CoA + FAD = FADH2 + (2E)-octenoyl-CoA + 2 H(+)
Mass and charge balanced.
Compounds:
- octanoyl-CoA (MNXM1093479; chebi:57386), C29H46N7O17P3S, charge -4, SMILES CCCCCCCC(=O)SCCNC(=O)CCNC(=O)[C@H](O)C(C)(C)COP(=O)([O-])OP(=O)([O-])OC[C@H]1O[C@@H](N2C=NC3=C2N=CN=C3N)[C@H](O)[C@@H]1OP(=O)([O-])[O-]
- FAD (MNXM1364149; chebi:57692), C27H33N9O15P2, charge 0, SMILES CC1=CC2=C(C=C1C)N(C[C@H](O)[C@H](O)[C@H](O)COP(=O)(O)OP(=O)(O)OC[C@H]1O[C@@H](N3C=NC4=C3N=CN=C4N)[C@H](O)[C@@H]1O)C1=NC(=O)NC(=O)C1=N2
- FADH2 (MNXM1105762; chebi:58307), C27H33N9O15P2, charge -2, SMILES CC1=CC2=C(C=C1C)N(C[C@H](O)[C@H](O)[C@H](O)COP(=O)([O-])OP(=O)([O-])OC[C@H]1O[C@@H](N3C=NC4=C3N=CN=C4N)[C@H](O)[C@@H]1O)C1=C(N2)C(=O)NC(=O)N1
- (2E)-octenoyl-CoA (MNXM1106007; chebi:62242), C29H44N7O17P3S, charge -4, SMILES CCCCC/C=C/C(=O)SCCNC(=O)CCNC(=O)[C@H](O)C(C)(C)COP(=O)([O-])OP(=O)([O-])OC[C@H]1O[C@@H](N2C=NC3=C2N=CN=C3N)[C@H](O)[C@@H]1OP(=O)([O-])[O-]
- H(+) (MNXM1; mnx:PROTON), H, charge 1, SMILES [H+]
EC numbers: 1.3.3.6 (acyl-CoA oxidase); 1.3.8.7 (medium-chain acyl-CoA dehydrogenase); 1.3.8.8 (long-chain-acyl-CoA dehydrogenase); 1.3.99.-; 1.3.99.13 (Transferred entry: 1.3.8.8); 1.3.99.3 (Transferred entry: 1.3.8.7, 1.3.8.8 and 1.3.8.9)

The same reaction in each source database:
- BiGG ACOA80OR (Octanoyl-CoA:oxygen 2-oxidoreductase): Flavin adenine dinucleotide reduced + Trans-Oct-2-enoyl-CoA = Octanoyl-CoA (n-C8:0CoA) + Flavin adenine dinucleotide oxidized
- BiGG ACOAD3f (Acyl-CoA dehydrogenase (octanoyl-CoA)): Flavin adenine dinucleotide reduced + Trans-Oct-2-enoyl-CoA = Flavin adenine dinucleotide oxidized + Octanoyl-CoA (n-C8:0CoA)
- BiGG ACOADH80_m (Acyl-CoA dehydrogenase (8:0)): Flavin adenine dinucleotide reduced + Trans-Oct-2-enoyl-CoA = Flavin adenine dinucleotide oxidized + Octanoyl-CoA (n-C8:0CoA)
- BiGG HMR_3149 (Medium-Chain Acyl Coenzyme A Dehydrogenase): Flavin adenine dinucleotide reduced + (2E)-Octenoyl Coenzyme A = Flavin adenine dinucleotide oxidized + Octanoyl-CoA (n-C8:0CoA)
- KEGG R03777 (octanoyl-CoA:electron-transfer flavoprotein 2-oxidoreductase): Octanoyl-CoA + FAD <=> trans-Oct-2-enoyl-CoA + FADH2
- Rhea 30943: octanoyl-CoA + FAD + H(+) = (2E)-octenoyl-CoA + FADH2
- SABIO-RK 3536: FAD + Octanoyl-CoA = FADH2 + trans-Oct-2-enoyl-CoA
- ModelSEED rxn02679 (Octanoyl-CoA:oxygen 2-oxidoreductase; R03777; R_Octanoyl_CoA_oxygen_2_oxidoreductase; acyl-CoA dehydrogenase (octanoyl-CoA); acyl-coa dehydrogenase (c8:0); octanoyl-CoA:electron-transfer flavoprotein 2-oxidoreductase): FAD + Octanoyl-CoA = FADH2 + (2E)-Octenoyl-CoA
- ModelSEED rxn31439 (R_Octanoyl_CoA_oxygen_2_oxidoreductase; Octanoyl-CoA:oxygen 2-oxidoreductase; R_R03777_x; acyl-CoA dehydrogenase (octanoyl-CoA); acyl-coa dehydrogenase (c8:0); octanoyl-CoA:electron-transfer flavoprotein 2-oxidoreductase): FAD + Octanoyl-CoA = FADH2 + (2E)-Octenoyl-CoA
- VMH ACOAD3f: Flavin adenine dinucleotide oxidized + Octanoyl-CoA (n-C8:0CoA) => Flavin adenine dinucleotide reduced + trans-Oct-2-enoyl-CoA
- VMH HMR_3149: Flavin adenine dinucleotide oxidized + Octanoyl-CoA (n-C8:0CoA) => Flavin adenine dinucleotide reduced + (2E)-Octenoyl-CoA
